KCNAB2: pathway-derived functional interactions
Reactome functional interaction network. Organism: Homo sapiens.

- KCNAB2 is functionally linked, without direction, to [same complex] KCNA1, KCNA10, KCNA2, KCNA3, KCNA4, KCNA5, KCNA6, KCNA7, KCNB1, KCNB2, KCNC1, KCNC2, KCNC3, KCNC4, KCND1, KCND2, KCND3, KCNF1, KCNG1, KCNG2, KCNG3, KCNG4, KCNH1, KCNH2, KCNH3, KCNH4, KCNH5, KCNH6, KCNH7, KCNH8, KCNQ1, KCNQ2, KCNQ3, KCNQ4, KCNQ5, KCNS1, KCNS2, KCNS3, KCNV1, KCNV2.